MLYCD (Homo sapiens): relations recorded in HumanCyc
The pairs below are inferred automatically from reactions and complexes. Any citations are for those, not for the pair itself.

MLYCD catalyses a step that follows the step catalysed by ACACA [PMID 10455107, 20952656]; ACACB [PMID 10455107, 10677481, 12123667, 12955715, 20952656]; ACSF3 [PMID 10455107, 21846720].
MLYCD catalyses a step that precedes the step catalysed by AANAT [PMID 8661026, 10455107, 10722724, 13084583]; ACAA1 [PMID 3597357, 4062874, 7649996, 7775433, 7923814, 9568246 and 11 more]; ACAT1 [PMID 676035, 10455107, 12123667, 12955715, 17371050]; ACAT2 [PMID 10455107, 11108725, 12123667, 12955715, 15733928]; ACOT12 [PMID 6109001, 10455107, 16951743, 16951744]; CHAT [PMID 10455107, 10861222]; CLYBL [PMID 10455107, 24334609]; CRAT [PMID 2351134, 3759988, 7654220, 7829107, 10455107, 11257506 and 4 more]; DLAT [PMID 2198287, 10455107]; GCAT [PMID 10455107, 10712613, 12123667, 12955715]; GNPNAT1 [PMID 10455107]; HGSNAT [PMID 10455107]; HMGCS1 [PMID 1358203, 7913309, 10455107]; HMGCS2 [PMID 1358203, 7893153, 10455107, 12123667, 12955715]; LPCAT1 [PMID 10455107]; LPCAT2 [PMID 10455107]; LRAT [PMID 10455107]; NAA20 [PMID 10455107, 18570629]; NAA25 [PMID 10455107, 18570629]; NAGS [PMID 7126172, 8898873, 10455107, 12123667, 12459178, 12594532 and 1 more]; NAT1 [PMID 10455107]; NAT2 [PMID 10455107]; NAT8 [PMID 10455107]; SAT1 [PMID 7873553, 10455107, 12803540]; SAT2 [PMID 10455107, 12803540].
MLYCD catalyses a step that precedes the step catalysed by SLC33A1 [PMID 10455107, 12739170].
MLYCD controls consumption of malonyl-CoA(5-) [PMID 10455107, 12123667, 12955715].
MLYCD controls production of acetyl-CoA(4-) [PMID 10455107, 12123667, 12955715].